References for The H+- or Na+-translocating F-type, V-type and A-type ATPase (F-ATPase) Superfamily (TC 3.A.2) (part 2 of 2)
============================================================

Nelson, N. and W.R. Harvey. (1999). Vacuolar and plasma membrane proton-adenosinetriphosphatases. Physiol. Rev. 79: 361-385.
Nesci, S. (2018). A Lethal Channel between the ATP Synthase Monomers. Trends. Biochem. Sci. [Epub: Ahead of Print]
Nesci, S. and A. Pagliarani. (2020). Ca as cofactor of the mitochondrial H -translocating F F -ATP(hydrol)ase. Proteins. [Epub: Ahead of Print]
Nesci, S., F. Trombetti, V. Ventrella, and A. Pagliarani. (2015). The a subunit asymmetry dictates the two opposite rotation directions in the synthesis and hydrolysis of ATP by the mitochondrial ATP synthase. Med Hypotheses 84: 53-57.
Nesci, S., F. Trombetti, V. Ventrella, and A. Pagliarani. (2016). The c-Ring of the F1FO-ATP Synthase: Facts and Perspectives. J. Membr. Biol. 249: 11-21.
Nesci, S., F. Trombetti, V. Ventrella, and A. Pagliarani. (2017). Post-translational modifications of the mitochondrial FF-ATPase. Biochim. Biophys. Acta. 1861: 2902-2912.
Nesci, S., F. Trombetti, V. Ventrella, M. Pirini, and A. Pagliarani. (2017). Kinetic properties of the mitochondrial F1FO-ATPase activity elicited by Ca2+ in replacement of Mg(2). Biochimie 140: 73-81.
Noji, H., R. Yasuda, M. Yoshida, and K. Kinosita, Jr. (1997). Direct observation of the rotation of F1-ATPase. Nature 386: 299-302.
Nolte, D., J.S. Kang, A. Hofmann, E. Schwaab, H.H. Krämer, and U. Müller. (2021). Mutations in MT-ATP6 are a frequent cause of adult-onset spinocerebellar ataxia. J Neurol 268: 4866-4873.
Oot, R.A., Y. Yao, M.F. Manolson, and S. Wilkens. (2021). Purification of active human vacuolar H-ATPase in native lipid-containing nanodiscs. J. Biol. Chem. 297: 100964. [Epub: Ahead of Print]
Ouyang, Z., Z. Li, and X. Zhang. (2008). Cloning and sequencing of V-ATPase subunit d from mung bean and its function in passive proton transport. J. Bioenerg. Biomembr. 40: 569-576.
Owegi, M.A., D.L. Pappas, M.W. Finch, S.A. Bilbo, C.A. Resendiz, L.J. Jacquemin, A. Warrier, J.D. Trombley, K.M. McCulloch, K.L. Margalef, M.J. Mertz, J.M. Storms, C.A. Damin, and K.J. Parra. (2006). Identification of a domain in the V0 subunit d that is critical for coupling of the yeast vacuolar proton-translocating ATPase. J. Biol. Chem. 281: 30001-30014.
Ozaki, Y., T. Suzuki, Y. Kuruma, T. Ueda, and M. Yoshida. (2008). UncI protein can mediate ring-assembly of c-subunits of FoF1-ATP synthase in vitro. Biochem. Biophys. Res. Commun. 367: 663-666.
Páli, T., N. Dixon, T.P. Kee, and D. Marsh. (2004). Incorporation of the V-ATPase inhibitors concanamycin and indole pentadiene in lipid membranes. Spin-label EPR studies. Biochim. Biophys. Acta. 1663: 14-18.
Parra, K.J. and S.R. Hayek. (2018). A lysosomal proton pump turns on when glucose runs out. J. Biol. Chem. 293: 9124-9125.
Perreira, J.M., A.M. Aker, G. Savidis, C.R. Chin, W.M. McDougall, J.M. Portmann, P. Meraner, M.C. Smith, M. Rahman, R.E. Baker, A. Gauthier, M. Franti, and A.L. Brass. (2015). RNASEK Is a V-ATPase-Associated Factor Required for Endocytosis and the Replication of Rhinovirus, Influenza A Virus, and Dengue Virus. Cell Rep 12: 850-863.
Perzov, N., V. Padler-Karavani, H. Nelson, and N. Nelson. (2001). Features of V-ATPases that distinguish them from F-ATPases. FEBS Lett. 504: 223-228.
Petersen, I., S. Jonusaite, F. Thoben, and M.Y. Hu. (2025). Evidence for HCO and NH/NH-dependent pH regulatory mechanisms in the alkaline midgut of the sea urchin larva. Am. J. Physiol. Regul Integr Comp Physiol 328: R685-R699.
Pierson, H.E., E.E. Uhlemann, and O.Y. Dmitriev. (2011). Interaction with monomeric subunit c drives insertion of ATP synthase subunit a into the membrane and primes a-c complex formation. J. Biol. Chem. 286: 38583-38591.
Pisa, K.Y., C. Weidner, H. Maischak, H. Kavermann, and V. Müller. (2007). The coupling ion in the methanoarchaeal ATP synthases: H+ vs. Na+ in the A(1)A(o) ATP synthase from the archaeon Methanosarcina mazei Gö1. FEMS Microbiol. Lett. 277: 56-63.
Pisa, K.Y., H. Huber, M. Thomm, and V. Müller. (2007b). A sodium ion-dependent A1AO ATP synthase from the hyperthermophilic archaeon Pyrococcus furiosus. FEBS J. 274: 3928-3938.
Pogoryelov, D., A. Krah, J.D. Langer, &.#.2.1.4.;. Yildiz, J.D. Faraldo-Gómez, and T. Meier. (2010). Microscopic rotary mechanism of ion translocation in the F(o) complex of ATP synthases. Nat Chem Biol 6: 891-899.
Pou Casellas, C., C. Pleguezuelos-Manzano, M.B. Rookmaaker, M.C. Verhaar, and H. Clevers. (2023). Transcriptomic profile comparison reveals conservation of ionocytes across multiple organs. Sci Rep 13: 3516.
Ragunathan, P., P. Sae-Lao, A. Harikishore, W. Daher, F. Roquet-Banères, L. Kremer, R.W. Bates, and G. Grüber. (2025). SQ31f is a potent non-tuberculous mycobacteria antibiotic by specifically targeting the mycobacterial F-ATP synthase. J Antimicrob Chemother 80: 270-280.
Rahlfs, S. and V. Müller. (1997). Sequence of subunit c of the Na+-translocating F1F0 ATPase of Acetobacterium woodii: proposal for determinants of Na+ specificity as revealed by sequence comparisions. FEBS Lett. 404: 269-271.
Rahlfs, S., S. Aufurth, and V. Müller. (1999). The Na+-F1F0-ATPase operon from Acetobacterium woodii operon structure and presence of multiole copies of atpE which encode proteolipids of 8- and 18-kDa. J. Biol. Chem. 274: 33999-34004.
Rastogi, V.K. and M.E. Girvin. (1999). Structural changes linked to protein translocation by subunit C of the ATP synthase. Nature 402: 263-268.
Roh, S.H., M. Shekhar, G. Pintilie, C. Chipot, S. Wilkens, A. Singharoy, and W. Chiu. (2020). Cryo-EM and MD infer water-mediated proton transport and autoinhibition mechanisms of V complex. Sci Adv 6:.
Roh, S.H., N.J. Stam, C.F. Hryc, S. Couoh-Cardel, G. Pintilie, W. Chiu, and S. Wilkens. (2018). The 3.5-Å CryoEM Structure of Nanodisc-Reconstituted Yeast Vacuolar ATPase VProton Channel. Mol. Cell 69: 993-1004.e3.
Ruppert, C., H. Kavermann, S. Wimmers, R. Schmid, J. Kellermann, F. Lottspeich, H. Huber, K.O. Stetter, and V. Müller. (1999). The proteolipid of the A1A0 ATP synthase from Methanococcus jannaschii has six predicted transmembrane helices but only two proton-translocating carboxyl groups. J. Biol. Chem. 274: 25281-25284.
Saijo, S., S. Arai, K.M. Hossain, I. Yamato, K. Suzuki, Y. Kakinuma, Y. Ishizuka-Katsura, N. Ohsawa, T. Terada, M. Shirouzu, S. Yokoyama, S. Iwata, and T. Murata. (2011). Crystal structure of the central axis DF complex of the prokaryotic V-ATPase. Proc. Natl. Acad. Sci. USA 108: 19955-19960.
Sambongi, Y., Y. Iko, M. Tanabe, H. Omote, A. Iwamoto-Kihara, I. Ueda, T. Yanatcida, Y. Wada, and M. Futai. (1999). Mechanical rotation of the c subunit oligomer in ATP synthase (F0F1): direct observation. Science 286: 1722-1723.
Sánchez-Vásquez, L., M. Vázquez-Acevedo, J. de la Mora, F. Vega-deLuna, P. Cardol, C. Remacle, G. Dreyfus, and D. González-Halphen. (2017). Near-neighbor interactions of the membrane-embedded subunits of the mitochondrial ATP synthase of a chlorophycean alga. Biochim. Biophys. Acta. 1858: 497-509.
Schlegel, K., V. Leone, J.D. Faraldo-Gómez, and V. Müller. (2012). Promiscuous archaeal ATP synthase concurrently coupled to Na+ and H+ translocation. Proc. Natl. Acad. Sci. USA 109: 947-952.
Schmidt, R.S., J.P. Macêdo, M.E. Steinmann, A.G. Salgado, P. Bütikofer, E. Sigel, D. Rentsch, and P. Mäser. (2018). Transporters of Trypanosoma brucei-phylogeny, physiology, pharmacology. FEBS J. 285: 1012-1023.
Schmidt, S., E. Biegel, and V. Müller. (2009). The ins and outs of Na+ bioenergetics in Acetobacterium woodii. Biochim. Biophys. Acta. 1787: 691-696.
Schoelmerich, M.C., A. Katsyv, J. Dönig, T.J. Hackmann, and V. Müller. (2020). Energy conservation involving 2 respiratory circuits. Proc. Natl. Acad. Sci. USA 117: 1167-1173.
Schulenberg, B., R. Aggeler, J. Murray, and R.A. Capaldi. (1999). The γε-c subunit interface in the ATP synthase of Escherichia coli. cross-linking of the epsilon subunit to the c subunit ring does not impair enzyme function, that of gamma to c subunits leads to uncoupling. J. Biol. Chem. 274: 34233-34237.
Schwem, B.E. and R.H. Fillingame. (2006). Cross-linking between helices within subunit a of Escherichia coli ATP synthase defines the transmembrane packing of a four-helix bundle. J. Biol. Chem. 281: 37861-37867.
Sekiguchi, T., K. Yoshida, K.I. Wakabayashi, and T. Hisabori. (2024). Proton gradient across the chloroplast thylakoid membrane governs the redox regulatory function of ATP synthase. J. Biol. Chem. 300: 107659.
Senior, A.E. (2007). ATP synthase: motoring to the finish line. Cell 130: 220-221.
Sobti, M., C. Smits, A.S. Wong, R. Ishmukhametov, D. Stock, S. Sandin, and A.G. Stewart. (2016). Cryo-EM structures of the autoinhibited E. coli ATP synthase in three rotational states. Elife 5:.
Solioz, M. and K. Davies. (1994). Operon of vacuolar-type Na+-ATPase of Enterococcus hirae. J. Biol. Chem. 269: 9453-9459.
Song, K., D. Baumgartner, M. Hagemann, A.M. Muro-Pastor, S. Maaß, D. Becher, and W.R. Hess. (2022). AtpΘ is an inhibitor of FF ATP synthase to arrest ATP hydrolysis during low-energy conditions in cyanobacteria. Curr. Biol. 32: 136-148.e5.
Soontharapirakkul, K. and A. Incharoensakdi. (2010). Na+-stimulated ATPase of alkaliphilic halotolerant cyanobacterium Aphanothece halophytica translocates Na+ into proteoliposomes via Na+ uniport mechanism. BMC Biochem 11: 30.
Soontharapirakkul, K., W. Promden, N. Yamada, H. Kageyama, A. Incharoensakdi, A. Iwamoto-Kihara, and T. Takabe. (2011). Halotolerant cyanobacterium Aphanothece halophytica contains an Na+-dependent F1F0-ATP synthase with a potential role in salt-stress tolerance. J. Biol. Chem. 286: 10169-10176.
Srivastava, A.P., M. Luo, W. Zhou, J. Symersky, D. Bai, M.G. Chambers, J.D. Faraldo-Gómez, M. Liao, and D.M. Mueller. (2018). High-resolution cryo-EM analysis of the yeast ATP synthase in a lipid membrane. Science 360:.
Steed, P.R., K.A. Kraft, and R.H. Fillingame. (2014). Interacting cytoplasmic loops of subunits a and c of Escherichia coli F1F0 ATP synthase gate H+ transport to the cytoplasm. Proc. Natl. Acad. Sci. USA 111: 16730-16735.
Suzuki, T., Y. Ozaki, N. Sone, B.A. Feniouk, and M. Yoshida. (2007). The product of uncI gene in F1Fo-ATP synthase operon plays a chaperone-like role to assist c-ring assembly. Proc. Natl. Acad. Sci. U.S.A. 104(52):20776-20781.
Tabares, L. and B. Betz. (2010). Multiple functions of the vesicular proton pump in nerve terminals. Neuron. 68: 1020-1022.
Takase, K., S. Kakinuma, I. Yamato, K. Konishi, K. Igarashi, and Y. Kakinuma. (1994). Sequencing and characterization of the ntp gene cluster for vacuolar-type Na+-translocating ATPase of Enterococcus hirae. J. Biol. Chem. 269: 11037-11044.
Tan, Y.Z., K.A. Keon, R. Abdelaziz, P. Imming, W. Schulze, K. Schumacher, and J.L. Rubinstein. (2022). Structure of V-ATPase from citrus fruit. Structure 30: 1403-1410.e4.
Toei M., Saum R. and Forgac M. (2010). Regulation and isoform function of the V-ATPases. Biochemistry. 49(23):4715-23.
Toei, M., S. Toei, and M. Forgac. (2011). Definition of membrane topology and identification of residues important for transport in subunit a of the vacuolar ATPase. J. Biol. Chem. 286: 35176-35186.
Toyabe, S., T. Watanabe-Nakayama, T. Okamoto, S. Kudo, and E. Muneyuki. (2011). Thermodynamic efficiency and mechanochemical coupling of F1-ATPase. Proc. Natl. Acad. Sci. USA 108: 17951-17956.
Trombetti, F., A. Pagliarani, V. Ventrella, C. Algieri, and S. Nesci. (2019). Crucial aminoacids in the F sector of the FF-ATP synthase address H across the inner mitochondrial membrane: molecular implications in mitochondrial dysfunctions. Amino Acids 51: 579-587.
Tsirigos, K.D., S. Govindarajan, C. Bassot, &.#.1.9.7.;. Västermark, J. Lamb, N. Shu, and A. Elofsson. (2017). Topology of membrane proteins-predictions, limitations and variations. Curr. Opin. Struct. Biol. 50: 9-17. [Epub: Ahead of Print]
Tsunoda, J., C. Song, F.L. Imai, J. Takagi, H. Ueno, T. Murata, R. Iino, and K. Murata. (2018). Off-axis rotor in Enterococcus hirae V-ATPase visualized by Zernike phase plate single-particle cryo-electron microscopy. Sci Rep 8: 15632.
Tuli, F. and P.M. Kane. (2023). Chimeric a-subunit isoforms generate functional yeast V-ATPases with altered regulatory properties and. Mol. Biol. Cell mbcE22070265. [Epub: Ahead of Print]
Tuli, F. and P.M. Kane. (2023). The cytosolic N-terminal domain of V-ATPase a-subunits is a regulatory hub targeted by multiple signals. Front Mol Biosci 10: 1168680.
Turina, P. (2022). Modulation of the H/ATP coupling ratio by ADP and ATP as a possible regulatory feature in the F-type ATP synthases. Front Mol Biosci 9: 1023031.
Uchihashi, T., R. Iino, T. Ando, and H. Noji. (2011). High-speed atomic force microscopy reveals rotary catalysis of rotorless F₁-ATPase. Science 333: 755-758.
Ueno, H., T. Suzuki, K. Kinosita, Jr, and M. Yoshida. (2005). ATP-driven stepwise rotation of FoF1-ATP synthase. Proc. Natl. Acad. Sci. USA 102: 1333-1338.
Urbani, A., V. Giorgio, A. Carrer, C. Franchin, G. Arrigoni, C. Jiko, K. Abe, S. Maeda, K. Shinzawa-Itoh, J.F.M. Bogers, D.G.G. McMillan, C. Gerle, I. Szabò, and P. Bernardi. (2019). Purified F-ATP synthase forms a Ca-dependent high-conductance channel matching the mitochondrial permeability transition pore. Nat Commun 10: 4341.
Velours, J., C. Stines-Chaumeil, J. Habersetzer, S. Chaignepain, A. Dautant, and D. Brèthes. (2011). Evidence of the proximity of ATP synthase subunits 6 (a) in the inner mitochondrial membrane and in the supramolecular forms of Saccharomyces cerevisiae ATP synthase. J. Biol. Chem. 286: 35477-35484.
Vinothkumar, K.R., M.G. Montgomery, S. Liu, and J.E. Walker. (2016). Structure of the mitochondrial ATP synthase from Pichia angusta determined by electron cryo-microscopy. Proc. Natl. Acad. Sci. USA. [Epub: Ahead of Print]
Vollmar M., Schlieper D., Winn M., Buchner C. and Groth G. (2009). Structure of the c14 rotor ring of the proton translocating chloroplast ATP synthase. J Biol Chem. 284(27):18228-35.
Walker, J.E., J. Carroll, and J. He. (2020). Reply to Bernardi: The mitochondrial permeability transition pore and the ATP synthase. Proc. Natl. Acad. Sci. USA 117: 2745-2746.
Wang, H., L. Hu, H. Li, Y.T. Lai, X. Wei, X. Xu, Z. Cao, H. Cao, Q. Wan, Y.Y. Chang, A. Xu, Q. Zhou, G. Jiang, M.L. He, and H. Sun. (2023). Mitochondrial ATP synthase as a direct molecular target of chromium(III) to ameliorate hyperglycaemia stress. Nat Commun 14: 1738.
Wang, L., X. Huang, Q. Jin, J. Tang, H. Zhang, J.R. Zhang, and H. Wu. (2023). Two-Component Response Regulator OmpR Regulates Mucoviscosity through Energy Metabolism in Klebsiella pneumoniae. Microbiol Spectr e0054423. [Epub: Ahead of Print]
Wang, P., Y. Guo, Y. Wang, and C. Gao. (2020). Vacuolar membrane H-ATPase c`` subunit gene (ThVHAc``1) from Tamarix hispida Willd improves salt stress tolerance. Plant Physiol. Biochem 157: 370-378.
Wang, R., T. Long, A. Hassan, J. Wang, Y. Sun, X.S. Xie, and X. Li. (2020). Cryo-EM structures of intact V-ATPase from bovine brain. Nat Commun 11: 3921.
Wang, Y., J. Lei, J. Liu, M. Gao, J. Cheng, J. Chang, R. Zhang, C. Ren, D. Wang, M. Wang, Y. Song, R. Zeng, Y. Qin, and H. Zhang. (2025). Dual Localization and Functional Divergence of V-ATPase Subunit A: Nuclear Shuttling Mediates Distinct Roles in Dark- and MeJA-Induced Leaf Senescence. J Agric Food Chem 73: 10157-10171.
Wang, Y., M. Toei, and M. Forgac. (2008). Analysis of the Membrane Topology of Transmembrane Segments in the C-terminal Hydrophobic Domain of the Yeast Vacuolar ATPase Subunit a (Vph1p) by Chemical Modification. J. Biol. Chem. 283: 20696-20702.
Weber, J. and A.E. Senior. (1997). Catalytic mechanism of F1-ATPase. Biochim. Biophys. Acta 1319: 19-58.
Wiangnon, K., W. Raksajit, and A. Incharoensakdi. (2007). Presence of a Na+-stimulated P-type ATPase in the plasma membrane of the alkaliphilic halotolerant cyanobacterium Aphanothece halophytica. FEMS Microbiol. Lett. 270: 139-145.
Wieczorek, H., D. Brown, S. Grinstein, J. Ehrenfeld, and W.R. Harvey. (1999). Animal plasma membrane energization by protein-motive V-ATPases. BioEssays 21: 637-648.
Wilkens, S. and M. Forgac (2001). Three-dimensional structure of the vacuolar ATPase proton channel by electron microscopy. J. Biol. Chem. 276: 44064-44068.
Wilson, Z.N., D. Buysse, M. West, D. Ahrens, and G. Odorizzi. (2021). Vacuolar H+-ATPase dysfunction rescues intralumenal vesicle cargo sorting in yeast lacking PI(3,5)P2 or Doa4. J Cell Sci 134:.
Wunderlich, J. (2022). Updated List of Transport Proteins in. Front Cell Infect Microbiol 12: 926541.
Xu, J., J. Jiang, C. Yin, Y. Wang, and B. Shi. (2023). Identification of ATP6V0A4 as a potential biomarker in renal cell carcinoma using integrated bioinformatics analysis. Oncol Lett 26: 366.
Xu, T. and M. Forgac. (2000). Subunit D (Vma8p) of the yeast vacuolar H+-ATPase plays a role in coupling of proton transport and ATP hydrolysis. J. Biol. Chem. 275: 22075-22081.
Yamada, H., Y. Moriyama, M. Maeda, and M. Futai. (1996). Transmembrane topology of Escherichia coli H+-ATPase (ATP synthase) subunit a. FEBS Lett. 390: 34-38.
Yanagisawa, S. and W.D. Frasch. (2021). pH-dependent 11° FF ATP synthase sub-steps reveal insight into the F torque generating mechanism. Elife 10:.
Yang, L., Y. Jin, W. Huang, Q. Sun, F. Liu, and X. Huang. (2018). Full-length transcriptome sequences of ephemeral plant Arabidopsis pumila provides insight into gene expression dynamics during continuous salt stress. BMC Genomics 19: 717.
Yang, S., Y. Hou, H. Zhang, Y. Hao, Y. Zhang, Z. Zhao, W. Ruan, and X. Duan. (2022). ATP6V1H deficiency impairs glucose tolerance by augmenting endoplasmic reticulum stress in high fat diet fed mice. Arch Biochem Biophys 716: 109116.
Yang, S.Z. and L.T. Peng. (2023). Significance of the plasma membrane H-ATPase and V-ATPase for growth and pathogenicity in pathogenic fungi. Adv Appl Microbiol 124: 31-53.
Yokoyama, K., S. Ohkuma, H. Taguchi, T. Yasunaga, T. Wakabayashi, and M. Yoshida. (2000). V-Type H+-ATPase/synthase from a thermophilic eubacterium, Thermus thermophilus. J. Biol. Chem. 275: 13955-13961.
Zancani, M., E. Braidot, A. Filippi, and G. Lippe. (2020). Structural and functional properties of plant mitochondrial F-ATP synthase. Mitochondrion 53: 178-193. [Epub: Ahead of Print]
Zhao, B., S. Gao, M. Zhao, H. Lv, J. Song, H. Wang, Q. Zeng, and J. Liu. (2022). Mitochondrial genomic analyses provide new insights into the "missing" atp8 and adaptive evolution of Mytilidae. BMC Genomics 23: 738.
Zhao, J., S. Benlekbir, and J.L. Rubinstein. (2015). Electron cryomicroscopy observation of rotational states in a eukaryotic V-ATPase. Nature 521: 241-245.
Zhao, W., L. Liu, Y. Zhang, L. Feng, H. Li, W. Wu, Z. Hu, and J. Zhang. (2025). Enzymological and transcriptomic analyses reveal the insecticidal mechanism of 4-propargyloxybenzenesulfonamide as a V-ATPase inhibitor. Pestic Biochem Physiol 213: 106542.
Zharova, T.V., V.G. Grivennikova, and V.B. Borisov. (2023). F·F ATP Synthase/ATPase: Contemporary View on Unidirectional Catalysis. Int J Mol Sci 24:.
Zhou, L. and L.A. Sazanov. (2019). Structure and conformational plasticity of the intact V/A-type ATPase. Science 365:.
Zhou, M., N. Morgner, N.P. Barrera, A. Politis, S.C. Isaacson, D. Matak-Vinković, T. Murata, R.A. Bernal, D. Stock, and C.V. Robinson. (2011). Mass spectrometry of intact V-type ATPases reveals bound lipids and the effects of nucleotide binding. Science 334: 380-385.
Zhou, W. and J.D. Faraldo-Gómez. (2018). Membrane plasticity facilitates recognition of the inhibitor oligomycin by the mitochondrial ATP synthase rotor. Biochim. Biophys. Acta. [Epub: Ahead of Print]
Zubareva, V.M., A.S. Lapashina, T.E. Shugaeva, A.V. Litvin, and B.A. Feniouk. (2020). Rotary Ion-Translocating ATPases/ATP Synthases: Diversity, Similarities, and Differences. Biochemistry (Mosc) 85: 1613-1630.